Vps33b (MGI:MGI:2446237)
GO-CAM causal activity model. Organism: Mus musculus.

Annotated activities:
- Vps33b acts causally upstream of or within collagen fibril organization [PMID 27435297]
- Vps33b acts causally upstream of or within collagen metabolic process [PMID 27435297]
- Vps33b acts causally upstream of or within peptidyl-lysine hydroxylation [PMID 27435297]
- Vps33b acts causally upstream of or within vesicle-mediated transport [PMID 15790593]
- Vps33b acts causally upstream of or within intracellular protein transport [PMID 27435297]
Other statements:
- Vps33b (located in Golgi apparatus) [PMID 27435297]